PLA2G4B (Cytosolic phospholipase A2 beta, P0C869, 6), Homo sapiens
============================================================

Lipid metabolism enzyme curated in SwissLipids (SLP:000000617). Curated reactions: 4.

1. 1-hexadecanoyl-sn-glycero-3-phosphocholine + H2O => sn-glycerol 3-phosphate + hexadecanoate + H+ (RHEA:40436)
2. 1-hexadecanoyl-2-(5Z,8Z,11Z,14Z-eicosatetraenoyl)-sn-glycero-3-phosphoethanolamine + H2O => H+ + (5Z,8Z,11Z,14Z)-eicosatetraenoate + 1-hexadecanoyl-sn-glycero-3-phosphoethanolamine (RHEA:40432)
3. 1-hexadecanoyl-2-(5Z,8Z,11Z,14Z-eicosatetraenoyl)-sn-glycero-3-phosphocholine + H2O => 1-hexadecanoyl-sn-glycero-3-phosphocholine + H+ + (5Z,8Z,11Z,14Z)-eicosatetraenoate (RHEA:40428)
4. 1-hexadecanoyl-2-(5Z,8Z,11Z,14Z-eicosatetraenoyl)-sn-glycero-3-phosphocholine + H2O => 2-(5Z,8Z,11Z,14Z-eicosatetraenoyl)-sn-glycero-3-phosphocholine + hexadecanoate + H+ (RHEA:40572)